Cholesterol in brain disease: sometimes determinant and frequently implicated
Cholesterol in brain disease: sometimes determinant and frequently implicated. Mauricio G Martín, et al. EMBO Rep. 2014 Oct;15(10):1036-1052. PMC4253844, F2

Brain cells are cut off from blood supply as the blood–brain barrier prevents entry of lipoproteins. Cholesterol is synthesized by different types of glial cells as indicated by the zagged pathway symbol. Some neurons may import cholesterol from APOE-expressing astrocytes via lipoprotein uptake (LRP1) and hydroxylate surplus cholesterol to 24-OHC, which is excreted via ABCA1 and which enters the blood circulation. 24-OHC is able to cross the blood–brain barrier where it may signal the level of plasma cholesterol levels to cells in the brain. Cholesterol-related proteins with cell-specific distribution are indicated.

Text mining of the figure suggests these Homo sapiens genes: ABCA1, LRP1, APOE
